Regulon: CueR regulon
Organism: Acidovorax sp. JS42
Source: RegPrecise 3
Regulator type: Transcription factor
Regulation mode: activator (repressor)
Size: 6 genes in 4 operons
Method: comparative genomics reconstruction; positions are relative to the first gene's start codon
Biological process: Copper resistance
Effector: Copper ion, (Cu+)
Regulator family: MerR
Regulator locus tag: Ajs_1373, Ajs_0017
Regulog: CueR - Comamonadaceae

Regulated operons:
- copA. Site: ACCTTGCCAGCATGTCAGGGT at -58 (score 5). Genes: copA (Ajs_0019): Copper-translocating P-type ATPase (EC 3.6.3.4).
- copZ-cueR. Site: ACCCTGACATGCTGGCAAGGT at -140 (score 5). Genes: copZ (Ajs_0018): Copper chaperone; cueR (Ajs_0017): Copper resistance ranscriptional regulator, MerR family.
- copA2-cueR3. Site: ACCTTCCCACGATGGTAAGCC at -64 (score 5.3). Genes: copA2 (Ajs_1372): Copper-translocating P-type ATPase (EC 3.6.3.4); cueR3 (Ajs_1373): Copper-responsive transcriptional regulator, MerR family.
- copZ2. Site: ACCTTCCCACCGTGACAAGGC at -65 (score 5.1). Genes: copZ2 (Ajs_1368): Copper chaperone.
